Oncogenic Signaling Pathways in The Cancer Genome Atlas
Oncogenic Signaling Pathways in The Cancer Genome Atlas. Francisco Sanchez-Vega, et al. Cell. 2018 Apr 5;173(2):321-337.e10. PMC6070353, Figure 2

Pathway members and interactions in the ten selected pathways. Genes are altered at different frequencies (color intensity indicates the average frequency of alteration within the entire data set) by oncogenic activations (red) and tumor suppressor inactivations (blue). The types of somatic alteration considered for each gene (copy-number alterations, mutations, fusions or epigenetic silencing) are specified using a set of four vertical dots on the left of each gene symbol. An expanded version including cross-pathways interactions is provided as .

Automatic matches of the figure's words to Homo sapiens gene names (unchecked): PTEN, KEAP1, CUL3, EGFR, ERBB2, ERBB3, ERBB4, PDGFRA, FGFR1, FGFR3, FGFR2, FGFR4, KIT, IGF1R, INPP4B, NTRK2, NTRK1, NTRK3, RET, ROS1, ALK, FLT3, JAK2, PPP2R1A, AKT1, SOS1, ABL1, RASA1, CBL, ERRFI1, NF1, TSC2, TSC1, STK11, RHEB, PTPN11, RIT1, RICTOR, MTOR, RPTOR, TGFBR2, TGFBR1, ACVR1B, ACVR2A, BRAF, ARAF, ERF, RAF1, SMAD2, SMAD3, TP53, RAC1, MAPK1, MAP2K1, MAP2K2, SMAD4, MDM2, MDM4, CDKN2A, ATM, MYC, WIF1, CHEK2, MYCN, MYCL, RPS6KA3, MAX, RNF43, DKK4, DKK1, DKK2, DKK3, LRP6, LRP5, ZNRF3, MGA, GSK3B, AXIN2, AXIN1, CTNNB1, APC, MXD3, MXD4, MXD1, MXI1, MNT, AMER1, CDKN1C, CDKN1A, CDKN1B, TCF7, TLE2, TLE3, TLE4, TLE1, RB1, TCF7L1, MLX, CCNE1, E2F1, MLXIP, CDK2, CDK6, CDK4, TAOK2, TAOK3, TAOK1, DCHS1, DCHS2, FAT1, ARRDC1, FBXW7, CUL1, JAG2, SAV1, STK3, STK4, NF2, LATS1, MOB1A, WWC1, MAML3, EP300, CREBBP, CNTN6, PTPN14, YAP1, CRB1, CRB2, CSNK1E, CSNK1D, DNER, PSEN2, NCOR1, NCOR2, SPEN, KDM5A, TEAD2, SFRP2, SFRP1, SFRP5, SFRP4
